The Large 14 - 16 TMS Putative Transporter (LPT) Family (TC 9.B.440)
============================================================

Transporter Classification Database family. Class 9: Incompletely Characterized Transport Systems; subclass 9.B: Putative transport proteins.

The Large 14 - 16 TMS Putative Transporter (LPT) Family

The LPT family consists of large proteins of either ~6 - 8 or ~12 - 16 TMSs. These usually occur in clusters of three or four TMSs, but there seems to be substantial variation among members. The smaller proteins seem to be half sized compared to the larger members of the family. Other variations may also occur. (See family members of estimated cluster sizes). Parts of these proteins may show sequence similarity with members of family 9.B.422 (The TMEM26 Family).